Hypothetical Model for the Functions of Mst50 in M
Multiple Upstream Signals Converge on the Adaptor Protein Mst50 in Magnaporthe grisea. Gyungsoon Park, et al. Plant Cell. 2006 Oct;18(10):2822-2835. PMC1626611, F9

Hypothetical Model for the Functions of Mst50 in M. grisea.Mst11 and Mst7 are the MEKK and MEK that activate Pmk1. Mst50 interacts with both Mst11 and Mst7 and may function as the adaptor protein for the Pmk1 MAP kinase pathway. The Gβ subunit Mgb1, a Cdc42 homolog, and Ras proteins Ras1 and Ras2 all directly interact with Mst50. These proteins may be responsible for transducing various upstream signals to activate the Mst11-Mst7-Pmk1 cascade for regulating different plant infection processes via the Mst12 and other transcription factors (TFs). Mst50 and Mst11 are likely involved in crosstalking with the cell wall integrity and osmoregulation pathways. Ras2 may function above the cAMP signaling pathway that regulates surface recognition and appressorium initiation.
